Phosphatidylethanolamine biosynthesis in Acinetobacter baumannii (strain AB0057)

Class: Phospholipid metabolism

Sub-pathway: phosphatidylethanolamine from CDP-diacylglycerol
Step 2 of 2: Phosphatidylserine decarboxylase proenzyme, gene psd (AB57_3830), UniProt B7I242, EC 4.1.1.65
  a 1,2-diacyl-sn-glycero-3-phospho-L-serine + H(+) = a 1,2-diacyl-sn-glycero-3-phosphoethanolamine + CO2 [RHEA:20828]
  Cofactors: pyruvate
  Location: Cell membrane; Peripheral membrane protein
  Function: Catalyzes the formation of phosphatidylethanolamine (PtdEtn) from phosphatidylserine (PtdSer).
  Evidence for the pathway: by sequence model
